# The DUF1761 (DUF1761) Family (TC 9.B.401)

Transporter Classification Database family. Class 9: Incompletely Characterized Transport Systems; subclass 9.B: Putative transport proteins. 4 transport systems.

9.B.401.1.1  DUF1761 domain-containing protein of 133 aas and 4 TMSs in a 1 + 3 TMS arrangement.
Example: DUF1761 domain protein of Risungbinella massiliensis
Protein: WP_044639816.1 - DUF1761 domain-containing protein - Risungbinella massiliensis - 4 TMS

9.B.401.1.2  Uncharacterized DUF1761 family protein of 129 aas and 4 TMSs in a 1 + 3 TMS arrangement.
Example: UP of Candidatus Prometheoarchaeum syntrophicum
Protein: WP_147663784.1 - DUF1761 family protein - Candidatus Prometheoarchaeum syntrophicum - 4 TMS

9.B.401.1.3  DUF1761 domain-containing protein of 146 aas and 4 TMSs.
Example: DUF1761 domain protein of Leptospira dzianensis
Protein: WP_135569681.1 - DUF1761 domain-containing protein - Leptospira dzianensis - 4 TMS

9.B.401.1.4  Ucharacterized DUF1761 family protein of 163 aas and 4 TMSs in a 1 + 1 + 2 TMS arrangement.
Example: UP of Flavobacterium alkalisoli
Protein: WP_147581693.1 - DUF1761 family protein - Flavobacterium alkalisoli - 4 TMS